High expression of peroxisomal D-bifunctional protein in cytosol regulates apoptosis and energy metabolism of hepatocellular carcinoma cells via PI3K/AKT pathway
High expression of peroxisomal D-bifunctional protein in cytosol regulates apoptosis and energy metabolism of hepatocellular carcinoma cells via PI3K/AKT pathway. Nan Zhang, et al. Am J Cancer Res. 2023;13(5):1884-1903. PMC10244096, F7

Diagram of the role of DBP upregulation in HCC cell proliferation. Cytosolic DBP activates the PI3K/Akt signaling pathway, which induces the phosphorylation of FOXO3a, GSK3β, and DBP. Phosphorylated DBP can enter mitochondria, but its role is unknown. Phosphorylated FOXO3a and GSK3β promote the proliferation of HCC cells by downregulating Bim to inhibit cell apoptosis and activating GS and respiratory chain complex III to elevate glycogen and ATP levels, respectively. DBP in peroxisome is also necessary for HCC cell proliferation, independent of the PI3K/Akt signaling pathway.

Text mining of the figure suggests these Homo sapiens genes: DBP, GC, HSD17B4, BCL2L11, GNAS, GNAL, PIK3CA, PIK3CB, PIK3CD, PIK3CG, PIK3R3, PIK3R4, PIK3R5, PIK3R6, PIK3R1, PIK3R2, AKT1, AKT2, AKT3, ATP8A2
